Caption: Changes in glycolysis/gluconeogenesis pathway of F. solani treated with PGA. Red and green proteins represent up-regulated and down-regulated protein expression levels
Paper: Effect of potato glycoside alkaloids on mitochondria energy metabolism of Fusarium solani, the root rot pathogen of Lycium barbarum. Ruiyun Li, et al. Front Microbiol. 2024;15(NA). PMC11814155, F8
Pathway figure: Changes in glycolysis/gluconeogenesis pathway of F
